ITGA4+ITGB7
Organism: Homo sapiens
Identifier: complex of P13612_P26010

Regulation collected from pathway and interaction resources:
1. FN1 (Fibronectin) acts on ITGA4+ITGB7 [CellChatDB, CellPhoneDB, HPMR, ICELLNET; PMID 11010812, 11839764, 1372909, 9117345, 9842903, 33731188]
2. MADCAM1 (Mucosal addressin cell adhesion molecule 1) acts on ITGA4+ITGB7 [CellChatDB, CellPhoneDB, HPMR, ICELLNET; PMID 7517418, 10702270, 8600538, 9233649, 9873398, 20118278]
3. DOK1 (Docking protein 1) inhibits ITGA4+ITGB7 [SIGNOR; PMID 19118207]
4. ITGB1BP1 (Integrin beta-1-binding protein 1) inhibits ITGA4+ITGB7 [SIGNOR; PMID 19118207]
5. L1CAM (Neural cell adhesion molecule L1) acts on ITGA4+ITGB7 [CellChatDB, Cellinker; PMID 8557754]
6. TLN1 (Talin-1) activates ITGA4+ITGB7 [SIGNOR; PMID 19118207]
7. VCAM1 (Vascular cell adhesion protein 1) acts on ITGA4+ITGB7 [CellPhoneDB, ICELLNET; PMID 20118278]

Intercellular roles and location: adhesion, cell adhesion, cell surface, cell surface ligand, extracellular, matrix adhesion, plasma membrane, plasma membrane transmembrane, receptor, transmembrane